Phytyl diphosphate + Chlorophyllide <=> Bacteriopheophytin + Magnesium cation + Diphosphate
KEGG reaction R04795

## Equation
Phytyl diphosphate + Chlorophyllide <=> Bacteriopheophytin + Magnesium cation + Diphosphate

## Compounds
* Diphosphate (C00013, H4P2O7)
* Magnesium cation (C00305, Mg)
* Chlorophyllide (C02139, C35H34MgN4O5)
* Phytyl diphosphate (C05427, C20H42O7P2)
* Bacteriopheophytin (C05798, C55H76N4O6)

## Pathways
* Porphyrin metabolism (map00860)

## Comment
* multi-step reaction
